EC 3.1.7.13: neryl diphosphate diphosphatase

Reaction catalysed:
- neryl diphosphate + H2O = nerol + diphosphate
Other names: nerol synthase
Comments:
- The enzyme, characterized from Glycine max (soybeans), is specific for neryl diphosphate.
- Formerly EC 3.7.1.27.
Class: Hydrolases (EC 3.-.-.-) > Acting on ester bonds (EC 3.1.-.-) > Diphosphoric monoester hydrolases (EC 3.1.7.-)
Rhea reactions: neryl diphosphate + H2O = nerol + diphosphate (RHEA:65828)
Cofactors recorded on its proteins: Mg(2+) (1)
Pathways recorded on its proteins:
- Secondary metabolite biosynthesis; terpenoid biosynthesis (1)

Swiss-Prot proteins (1 in 1 organisms):
- Glycine max (Soybean) (Glycine hispida): NES (I1M2G5)
